HTMLA, the missing aldolase in animal carnitine biosynthesis
One substrate many enzymes virtual screening uncovers missing genes of carnitine biosynthesis in human and mouse. Marco Malatesta, et al. Nat Commun. 2024;15:3199. PMC11016064, F3

a Carnitine biosynthetic pathway in animals. HTMLA, the missing enzyme catalyzing the second step of the pathway is highlighted in yellow. b Atomic model of the energy-minimized conformation of the HTML-PLP external aldimine used for the OSMES procedure. In yellow the carbon atoms of HTML, in white the carbon atoms of PLP. Non-carbon atoms are colored according to CPK convention. Rotatable bonds are colored in green. c Expected geometry of the catalytically favorable conformation of the docked HTML-PLP substrate. The Cα-Cβ bond is considered labile when χ1 < χ2 > χ3 and d ≤ 5 Å. Source data are provided as a Source Data file.
